cnot7 (ZFIN:ZDB-GENE-061013-29)
Organism: Danio rerio
Type: Gene Ontology causal activity model

Annotated activities:
- cnot7 acts causally upstream of or within mRNA catabolic process [mutant phenotype: PMID 28557307]